# HYAL2 (hyaluronidase 2)

Organism: Homo sapiens
Source: CollecTRI2
Regulator class: transcription cofactor
Content: signed links from curated resources and from text mining of abstracts (ExTRI2); counts in brackets are statements of an increase or a decrease

Activated targets (6):
- CD44 (CD44 molecule (IN blood group)): ExTRI2 (2 up, 0 down); PMID 29162741, 22234777, 15090545
- CXCL8 (C-X-C motif chemokine ligand 8): ExTRI2; PMID 19443707
- IL6 (interleukin 6): ExTRI2; PMID 19443707
- TLR4 (toll like receptor 4): ExTRI2; PMID 22234777
- TP53 (tumor protein p53): ExTRI2; PMID 11960552
- WWOX (WW domain containing oxidoreductase): ExTRI2 (3 up, 0 down); PMID 15026124, 11960552

Repressed targets (9):
- STK11 (serine/threonine kinase 11): ExTRI2; PMID 30078213
- ADAMTS5 (ADAM metallopeptidase with thrombospondin type 1 motif 5): ExTRI2; PMID 28765635
- MMP2 (matrix metallopeptidase 2): ExTRI2; PMID 32201263, 30972813
- MST1R (macrophage stimulating 1 receptor): ExTRI2 (2 up, 1 down); PMID 12676986, 15363108
- MMP13 (matrix metallopeptidase 13): ExTRI2; PMID 28765635
- MMP9 (matrix metallopeptidase 9): ExTRI2; PMID 30972813
- RET (ret proto-oncogene): ExTRI2; PMID 12676986
- YAP1 (Yes1 associated transcriptional regulator): ExTRI2; PMID 32449813
- HYAL1 (hyaluronidase 1): ExTRI2; PMID 25468725

Targets with no sign in the literature, given a positive sign by the database's default rules (2):
- COL2A1 (collagen type II alpha 1 chain): ExTRI2; PMID 28765635
- CCN2 (cellular communication network factor 2): ExTRI2; PMID 32201263
